Organism: Homo sapiens

Regulation collected from pathway and interaction resources:
1. PBK (Lymphokine-activated killer T-cell-originated protein kinase) acts on [this gene product] [HPRD, PhosphoPoint, SPIKE; PMID 16169070]
2. KLF10 (Krueppel-like factor 10) induces transcription of [this gene product] [ExTRI, NTNU.Curated; PMID 11217081]
3. Binding partners, no direction known: ATF4 [HPRD, HuRI, InnateDB, IntAct, SPIKE; PMID 16189514, 25416956, 29892012, 32296183]; CCNA1 [HPRD, Lit-BM-17, SPIKE; PMID 15159402, 16189514]; CHD3 [HPRD, SPIKE; PMID 16169070]; GOLGA2 [HPRD, SPIKE; PMID 16169070]; HDAC3 [HINT, HPRD, IntAct; PMID 16980585, 17895379, 21258344, 23752268, 33961781, 35271311, 11931768]; KRT31 [HuRI, IntAct; PMID 25416956, 32296183]; MAP3K7CL [HPRD, InnateDB, SPIKE; PMID 16189514]; NCOR1 [HINT, HPRD; PMID 11931768, 12628926, 33961781]; NCOR2 [DIP, HINT, IntAct, Lit-BM-17; PMID 21240272, 33961781, 24943844, 26186194]; RALBP1 [HINT, HuRI, IntAct; PMID 33961781, 25416956, 32296183]; SESTD1 [HuRI, IntAct; PMID 25416956, 31515488, 32296183]; SETDB1 [HPRD, SPIKE; PMID 16169070]; SPDL1 [HPRD, SPIKE; PMID 16169070, 17145710]; TBL1X [DIP, HINT, HPRD, IntAct; PMID 21240272, 11931768, 26070566, 33961781]; TBL1XR1 [HINT, HPRD; PMID 21258344, 33961781, 11931768]; TFIP11 [HuRI, IntAct; PMID 25416956, 32296183]; TP53 [HPRD, SPIKE; PMID 11486030, 16713569]

Intercellular roles and location: intracellular

Target: GPS2
Identifier: Q13227
Protein name: G protein pathway suppressor 2